MNXR202620: reaction in the MetaNetX namespace

Reaction: a beta-D-glucosylceramide (MNXM55199) [side 1] = a beta-D-glucosylceramide (MNXM55199) [side 2]
Mass and charge balanced. Transport between compartments.
Compounds:
- a beta-D-glucosylceramide (MNXM55199; chebi:83264), C10H17NO8*2, charge 0, SMILES [*]C(=O)N[C@@H](CO[C@@H]1O[C@H](CO)[C@@H](O)[C@H](O)[C@H]1O)[C@@H]([*])O

The same reaction in each source database:
- Rhea 77255: a beta-D-glucosylceramide(in) = a beta-D-glucosylceramide(out)
